Regulon: CueR regulon
Species: Shewanella baltica OS155
Database: RegPrecise 3
Biological process: Copper resistance
Effector: Copper ion, (Cu+)
Regulator family: MerR
Regulator locus tag: Sbal_1504
Regulog: CueR - Shewanellaceae
Regulator type: Transcription factor
Regulation mode: activator (repressor)
Size: 2 genes in 2 operons
Method: comparative genomics reconstruction; positions are relative to the first gene's start codon

Regulated operons:
- copA. Site: ACTCTCCCGCAATGGGAGACT at -65 (score 6.2). Genes: copA (Sbal_1505): Copper-translocating P-type ATPase (EC 3.6.3.4).
- cueR. Site: AGTCTCCCATTGCGGGAGAGT at -105 (score 6.2). Genes: cueR (Sbal_1504): Copper-responsive transcriptional regulator, MerR family.
